A lipid-related gene of Saccharomyces cerevisiae S288c (LIPID MAPS Proteome Database).

Function: Required for cell size and shape control, bud site selection, bud emergence, actin cytoskeletal organization, mitotic spindle orientation/positioning, and mating projection formation in response to mating pheromone.
Similarity: Belongs to the BORG/CEP family. {ECO:0000305}.
Similarity: Contains 1 CRIB domain. {ECO:0000255 PROSITE- ProRule:PRU00057}.
Subcellular Location: Bud neck {ECO:0000250}. Bud tip {ECO:0000250}. Cytoplasm, cell cortex {ECO:0000250}. Cytoplasm, cytoskeleton {ECO:0000250}.
Subunit: Interacts with GTP-bound CDC42.
GO function: phosphatidylinositol-4,5-bisphosphate binding (IDA); Rho GTPase activator activity (IDA); Rho GTPase binding (IPI)
GO process: establishment of cell polarity (IGI); positive regulation of formin-nucleated actin cable assembly (IMP); positive regulation of Rho GTPase activity (IDA); regulation of cell shape (IEA); regulation of exit from mitosis (IMP)
GO component: cellular bud tip (IDA); cytoplasm (IEA); cytoskeleton (IEA); incipient cellular bud site (IDA); mating projection tip (IDA); plasma membrane (IGI)
Domains: CRIB domain

Name of this entry: GIC2, Gic2p (Saccharomyces cerevisiae S288c).